Compound: 6-Methylergoline
KEGG compound C07540

## Properties
Formula: C15H18N2
Exact mass: 226.147
Mol weight: 226.3168

## Cross-references
CAS: 109922-46-5
PubChem: 9743
ChEBI: 2215
NIKKAJI: J2.765.061I
